Curated chemical-gene interactions, Comparative Toxicogenomics Database
Organism: organism not stated

The compound results in increased degradation of protein:
- MFN2 (PMID 25416777)

Interactions in context:
- ADCYAP1 results in decreased susceptibility to the compound (PMID 29604313)
- calpeptin inhibits the reaction [the compound results in increased degradation of MFN2 protein] (PMID 25416777)

Compound: Excitatory Amino Acid Agonists (MeSH D018690)
